Curated chemical-gene interactions, Comparative Toxicogenomics Database
Organism: Mus musculus

The compound results in increased phosphorylation of protein:
- Prkaa1 (PMID 28298333)

The compound results in increased expression of mRNA:
- Slc2a1 (PMID 14578187)

The compound affects the expression of mRNA:
- Txn2 (PMID 17074421)

The compound affects the expression of protein:
- Txn2 (PMID 17074421)

Interactions in context:
- Glucose inhibits the reaction [the compound inhibits the reaction [ABCC1 protein results in decreased uptake of Daunorubicin]] (PMID 10856430)
- Glucose inhibits the reaction [the compound inhibits the reaction [ABCC1 protein results in decreased uptake of Etoposide]] (PMID 10856430)
- the compound inhibits the reaction [ABCC1 protein results in decreased uptake of Daunorubicin] (PMID 10856430)
- the compound inhibits the reaction [ABCC1 protein results in decreased uptake of Etoposide] (PMID 10856430)
- the compound inhibits the reaction [KCNJ12 protein results in increased transport of Potassium] (PMID 12118013)
- the compound inhibits the reaction [KCNJ4 protein results in increased transport of Potassium] (PMID 12118013)
- PPT1 protein results in increased susceptibility to the compound (PMID 27722792)
- [the compound co-treated with Hydrogen Peroxide] affects the expression of TXN2 mRNA (PMID 15133893)

Effects on cell and tissue processes:
- the compound results in decreased carnitine transmembrane transport, in Muscle, Skeletal, Myoblasts, Cell Line (PMID 28298333)
- [the compound results in decreased carnitine transmembrane transport] which results in decreased uptake of Carnitine, in Muscle, Skeletal, Myoblasts, Cell Line (PMID 28298333)
- the compound results in increased cell death, in Astrocytes, Cells, Cultured (PMID 21219333)
- Acetylcysteine inhibits the reaction [[the compound affects cellular calcium ion homeostasis] which results in increased abundance of Calcium], in Cerebral Cortex, Pyramidal Cells, Cells, Cultured, Intracellular Space (PMID 28876976)
- the compound affects cellular calcium ion homeostasis, in Cerebral Cortex, Pyramidal Cells, Cells, Cultured, Intracellular Space (PMID 28876976)
- [the compound affects cellular calcium ion homeostasis] which results in increased abundance of Calcium, in Cerebral Cortex, Pyramidal Cells, Cells, Cultured, Intracellular Space (PMID 28876976)
- Acetylcysteine inhibits the reaction [[the compound affects hydrogen peroxide metabolic process] which results in increased abundance of Hydrogen Peroxide], in Cerebral Cortex, Pyramidal Cells, Cells, Cultured (PMID 28876976)
- the compound affects hydrogen peroxide metabolic process, in Cerebral Cortex, Pyramidal Cells, Cells, Cultured (PMID 28876976)
- [the compound affects hydrogen peroxide metabolic process] which results in increased abundance of Hydrogen Peroxide, in Cerebral Cortex, Pyramidal Cells, Cells, Cultured (PMID 28876976)
- [9-phenanthrol co-treated with Meglumine] inhibits the reaction [the compound results in increased membrane depolarization], in Cerebral Cortex, Pyramidal Cells, Cells, Cultured (PMID 28876976)
- Calcium affects the reaction [the compound results in increased membrane depolarization], in Cerebral Cortex, Pyramidal Cells, Cells, Cultured (PMID 28876976)
- the compound results in increased membrane depolarization, in Cerebral Cortex, Pyramidal Cells, Cells, Cultured (PMID 28876976)
- TRPM4 protein affects the reaction [the compound results in increased membrane depolarization], in Cerebral Cortex, Pyramidal Cells, Cells, Cultured (PMID 28876976)
- 9-phenanthrol inhibits the reaction [the compound results in increased neuron death], in Cerebral Cortex, Pyramidal Cells, Cells, Cultured (PMID 28876976)
- PPT1 protein affects the reaction [the compound results in increased neuron death], in Cerebellum, Neurons, Cells, Cultured (PMID 27722792)
- the compound results in increased neuron death, in Cerebellum, Neurons, Cells, Cultured (PMID 27722792)
- the compound results in increased neuron death, in Cerebral Cortex, Pyramidal Cells, Cells, Cultured (PMID 28876976)
- TRPM4 protein affects the reaction [the compound results in increased neuron death], in Cerebral Cortex, Pyramidal Cells, Cells, Cultured (PMID 28876976)

Compound: Sodium Azide (MeSH D019810)
